MNXR107025: aromatic alcohol:oxygen oxidoreductase

Reaction: benzaldehyde (MNXM371) + H2O2 (MNXM732620) = benzyl alcohol (MNXM562) + O2 (MNXM735438)
Mass and charge balanced.
Compounds:
- benzaldehyde (MNXM371; chebi:17169), C7H6O, charge 0, SMILES O=CC1=CC=CC=C1
- H2O2 (MNXM732620; chebi:16240), H2O2, charge 0, SMILES [H]OO[H]
- benzyl alcohol (MNXM562; chebi:17987), C7H8O, charge 0, SMILES OCC1=CC=CC=C1
- O2 (MNXM735438; chebi:15379), O2, charge 0, SMILES O=O
EC numbers: 1.1.3.7 (aryl-alcohol oxidase)

The same reaction in each source database:
- KEGG R01491 (aromatic alcohol:oxygen oxidoreductase): Aromatic primary alcohol + Oxygen <=> Aromatic aldehyde + Hydrogen peroxide
- Rhea 80383: benzyl alcohol + O2 = benzaldehyde + H2O2
- SABIO-RK 10280: O2 + Benzyl alcohol = H2O2 + Benzaldehyde
- ModelSEED rxn06011 (aromatic alcohol:oxygen oxidoreductase; Aryl-alcohol:oxygen oxidoreductase; R01491): O2 + Aromatic primary alcohol = H2O2 + Aromatic aldehyde
- ModelSEED rxn39302 (aromatic alcohol:oxygen oxidoreductase): O2 + Phenylcarbinol = H2O2 + Benzaldehyde
